Glucokinase
Class: enzyme
Family: Hexokinases
Genes: human GCK; mouse Gck; rat Gck

Ligands:
1. Approved drug: dorzagliatin (allosteric modulator, activation; human; PMID 28191470)
2. AZD1656 (activator, activation, selective; pEC50 7.2; human)
3. BMS-820132 (activator, activation; human; PMID 35179904)